Organism: Geobacillus kaustophilus (strain HTA426)

Member: Phosphomethylpyrimidine synthase, gene thiC (GK0370), UniProt Q5L325, EC 4.1.99.17
  5-amino-1-(5-phospho-beta-D-ribosyl)imidazole + S-adenosyl-L-methionine = 4-amino-2-methyl-5-(phosphooxymethyl)pyrimidine + CO + 5'-deoxyadenosine + formate + L-methionine + 3 H(+) [RHEA:24840]
  Cofactors: [4Fe-4S] cluster
  Evidence for the pathway: by sequence model
Member: Thiazole synthase, gene thiG (GK0625), UniProt Q5L2C0, EC 2.8.1.10
  [ThiS sulfur-carrier protein]-C-terminal-Gly-aminoethanethioate + 2-iminoacetate + 1-deoxy-D-xylulose 5-phosphate = [ThiS sulfur-carrier protein]-C-terminal Gly-Gly + 2-[(2R,5Z)-2-carboxy-4-methylthiazol-5(2H)-ylidene]ethyl phosphate + 2 H2O + H(+) [RHEA:26297]
  Location: Cytoplasm
  Function: Catalyzes the rearrangement of 1-deoxy-D-xylulose 5-phosphate (DXP) to produce the thiazole phosphate moiety of thiamine. Sulfur is provided by the thiocarboxylate moiety of the carrier protein ThiS. In vitro, sulfur can be provided by H(2)S.
  Evidence for the pathway: by sequence model
Member: Probable tRNA sulfurtransferase, gene thiI (GK2795), UniProt Q5KW56, EC 2.8.1.4
  [ThiI sulfur-carrier protein]-S-sulfanyl-L-cysteine + a uridine in tRNA + 2 reduced [2Fe-2S]-[ferredoxin] + ATP + H(+) = [ThiI sulfur-carrier protein]-L-cysteine + a 4-thiouridine in tRNA + 2 oxidized [2Fe-2S]-[ferredoxin] + AMP + diphosphate [RHEA:24176]
  [ThiS sulfur-carrier protein]-C-terminal Gly-Gly-AMP + S-sulfanyl-L-cysteinyl-[cysteine desulfurase] + AH2 = [ThiS sulfur-carrier protein]-C-terminal-Gly-aminoethanethioate + L-cysteinyl-[cysteine desulfurase] + A + AMP + 2 H(+) [RHEA:43340]
  Location: Cytoplasm
  Function: Catalyzes the ATP-dependent transfer of a sulfur to tRNA to produce 4-thiouridine in position 8 of tRNAs, which functions as a near-UV photosensor. Also catalyzes the transfer of sulfur to the sulfur carrier protein ThiS, forming ThiS-thiocarboxylate. This is a step in the synthesis of thiazole, in the thiamine biosynthesis pathway. The sulfur is donated as persulfide by IscS.
  Evidence for the pathway: by sequence model
Member: Glycine oxidase, gene thiO (GK0623), UniProt Q5L2C2, EC 1.4.3.19
  glycine + O2 + H2O = glyoxylate + H2O2 + NH4(+) [RHEA:11532] PMID:17894345
  N-ethylglycine + O2 + H2O = ethylamine + glyoxylate + H2O2 [RHEA:12472] PMID:17894345
  sarcosine + O2 + H2O = methylamine + glyoxylate + H2O2 [RHEA:15165] PMID:17894345
  D-alanine + O2 + H2O = pyruvate + H2O2 + NH4(+) [RHEA:22688] PMID:17894345
  Cofactors: FAD
  Regulation: Is inhibited at high substrate concentration.
  Function: Catalyzes the FAD-dependent oxidative deamination of various amines and D-amino acids to yield the corresponding alpha-keto acids, ammonia/amine, and hydrogen peroxide. Oxidizes glycine, sarcosine (N-methylglycine), N-ethylglycine, D-proline, D-alanine, glycine-ethyl ester, and some other D-amino acids. Does not act on L-proline (PubMed:17894345). Is essential for thiamine biosynthesis since the oxidation of glycine catalyzed by ThiO generates the glycine imine intermediate (dehydroglycine) required for the biosynthesis of the thiazole ring of thiamine pyrophosphate (By similarity).
  Evidence for the pathway: curator inference (PMID:17894345)

Sub-pathway: 4-methyl-5-(2-phosphoethyl)-thiazole from 5-(2-hydroxyethyl)-4-methylthiazole
Step 1 of 1: Hydroxyethylthiazole kinase, gene thiM (GK1509), UniProt Q5KZU2, EC 2.7.1.50
  5-(2-hydroxyethyl)-4-methylthiazole + ATP = 4-methyl-5-(2-phosphooxyethyl)-thiazole + ADP + H(+) [RHEA:24212]
  Cofactors: Mg(2+)
  Function: Catalyzes the phosphorylation of the hydroxyl group of 4-methyl-5-beta-hydroxyethylthiazole (THZ).
  Evidence for the pathway: by sequence model

Sub-pathway: thiamine phosphate from 4-amino-2-methyl-5-diphosphomethylpyrimidine and 4-methyl-5-(2-phosphoethyl)-thiazole
Step 1 of 1: Thiamine-phosphate synthase, gene thiE (GK1511), UniProt Q5KZU0, EC 2.5.1.3
  2-[(2R,5Z)-2-carboxy-4-methylthiazol-5(2H)-ylidene]ethyl phosphate + 4-amino-2-methyl-5-(diphosphooxymethyl)pyrimidine + 2 H(+) = thiamine phosphate + CO2 + diphosphate [RHEA:47844]
  2-(2-carboxy-4-methylthiazol-5-yl)ethyl phosphate + 4-amino-2-methyl-5-(diphosphooxymethyl)pyrimidine + 2 H(+) = thiamine phosphate + CO2 + diphosphate [RHEA:47848]
  4-methyl-5-(2-phosphooxyethyl)-thiazole + 4-amino-2-methyl-5-(diphosphooxymethyl)pyrimidine + H(+) = thiamine phosphate + diphosphate [RHEA:22328]
  Cofactors: Mg(2+)
  Function: Condenses 4-methyl-5-(beta-hydroxyethyl)thiazole monophosphate (THZ-P) and 2-methyl-4-amino-5-hydroxymethyl pyrimidine pyrophosphate (HMP-PP) to form thiamine monophosphate (TMP).
  Evidence for the pathway: by sequence model

Pathway: thiamine diphosphate biosynthesis (cofactor biosynthesis) in Geobacillus kaustophilus (strain HTA426).
